References for The 4,6-dihydroxy-isophthalamide Multiple Stimuli Responsive Anionophore (MSR-A) Family (TC 1.D.303)

Ahmad, M., T.G. Johnson, M. Flerin, F. Duarte, and M.J. Langton. (2024). Responsive Anionophores with AND Logic Multi-Stimuli Activation. Angew Chem Int Ed Engl 63: e202403314.
de Jong, J., J.E. Bos, and S.J. Wezenberg. (2023). Stimulus-Controlled Anion Binding and Transport by Synthetic Receptors. Chem Rev 123: 8530-8574.